Organism: Mus musculus
Source: miRTarBase
Content: experimentally tested microRNA to target interactions; genes are those of the organism named

Weak evidence from HITS-CLIP聽, PMID 24038734 (1):
- Vmp1 (vacuole membrane protein 1)

microRNA: hsa-miR-4272
